PKP-BETA1, plastidial pyruvate kinase 2 (Arabidopsis thaliana)

Lipid-related gene in the LIPID MAPS Proteome Database (LMP010922). Gene ID 835369. UniProt Q9FLW9.

Synonyms: MXC20.15; MXC20_15; PKP-BETA1; PKP1; PKP2; PLASTIDIAL PYRUVATE KINASE 1; PLASTIDIAL PYRUVATE KINASE 2; plastidic pyruvate kinase beta subunit 1
EC Number: 2.7.1.40
Biophysicochemical Properties: pH dependence: Optimum pH is 7.8-8.0. {ECO:0000269 PubMed:17557808, ECO:0000269 PubMed:17892448};
Catalytic Activity: ATP + pyruvate = ADP + phosphoenolpyruvate.
Cofactor: Name=K(+); Xref=ChEBI:CHEBI:29103; Evidence={ECO:0000269 PubMed:17557808};
Cofactor: Name=Mg(2+); Xref=ChEBI:CHEBI:18420; Evidence={ECO:0000269 PubMed:17557808};
Disruption Phenotype: Reduced plastidial pyruvate kinase activity and altered seed oil content leading to wrinkled seeds, retarded embryo elongation and reduced seed germination. {ECO:0000269 PubMed:17557808, ECO:0000269 PubMed:17892448}.
Function: Required for plastidial pyruvate kinase activity. Involved in seed oil accumulation, embryo development and seed storage compounds mobilization upon germination. {ECO:0000269 PubMed:17557808, ECO:0000269 PubMed:17892448, ECO:0000269 PubMed:17965177}.
Induction: Repressed by cadmium. {ECO:0000269 PubMed:16502469}.
Pathway: Carbohydrate degradation; glycolysis; pyruvate from D- glyceraldehyde 3-phosphate: step 5/5.
Similarity: Belongs to the pyruvate kinase family. {ECO:0000305}.
Subcellular Location: Plastid, chloroplast stroma. Mitochondrion.
Subunit: Oligomer of alpha and beta subunits. {ECO:0000269 PubMed:17557808}.
Tissue Specificity: Mostly expressed in seeds, and, to a lower extent, in roots, leaves (veins and trichomes), inflorescences, siliques, pollen (grains and tubes) and flowers (sepals and petals). {ECO:0000269 PubMed:17557808, ECO:0000269 PubMed:17892448}.
KEGG pathways: Biosynthesis of amino acids; Carbon metabolism; Glycolysis / Gluconeogenesis
GO function: ATP binding (IEA); magnesium ion binding (IDA); potassium ion binding (IDA); pyruvate kinase activity (IDA)
GO process: fatty acid biosynthetic process (IMP); glycolytic process (IEA); lipid metabolic process (IGI); response to cadmium ion (IEP); seed development (IMP); seed maturation (IMP)
GO component: chloroplast (IDA); chloroplast stroma (IDA); mitochondrion (IDA)
Domains: Pyruvate kinase; Pyruvate kinase, C-terminal; Pyruvate kinase, active site; Pyruvate kinase, alpha/beta; Pyruvate kinase, barrel; Pyruvate kinase, beta-barrel insert domain; Pyruvate kinase-like, insert domain; Pyruvate/Phosphoenolpyruvate kinase-like domain